ITGB1
Type: protein
Organism: Homo sapiens
Identifier: P05556
Protein name: Integrin beta-1

Curated causal relations that act on it:
- FERMT3 (Fermitin family homolog 3) up-regulates the activity of ITGB1 by binding.
  Evidence (PMID 18278053; Mus musculus, blood platelet, RAW-264.7 cell): Mechanistically, Kindlin-3 can directly bind to regions of beta-integrin tails distinct from those of Talin and trigger integrin activation. We have therefore identified Kindlin-3 as a novel and essential element for platelet integrin activation in hemostasis and thrombosis Kindlin-3 was also able to interact with the wild-type beta1 and beta3 integrin tails (Fig. 3c), in the presence and absence of Talin1 (Supplementary Fig. 3 online), and the F3 subdomain of Kindlin-3 was sufficient for this interaction and this interaction occurred in a direct manner
- KCNH2 (Voltage-gated inwardly rectifying potassium channel KCNH2) up-regulates the activity of ITGB1 by binding.
  Evidence (PMID 35442831; Homo sapiens): One such mechanism is operant in colorectal cancer (CRC) cells. On integrin-dependent CRC cell adhesion, the Kv11.1/β1 integrin complex recruits the PI3K p85 subunit, which stimulates AKT phosphorylation and thus regulates autophagy
- Kindlin (protein family: FERMT3, FERMT2, FERMT1) up-regulates the activity of ITGB1 by binding.
  Evidence (PMID 29544897; Homo sapiens): Kindlins bind with β-integrin cytoplasmic tails and execute broad biological functions including directed cell migration, proliferation, differentiation and survival.
- PCDH10 (Protocadherin-10) up-regulates the activity of ITGB1 by binding.
  Evidence (PMID 16697637; Homo sapiens, central nervous system): The clustered protocadherins comprise the largest subfamily of the cadherin superfamily and are predominantly expressed in the nervous system. Pcdh-alpha proteins interact with beta1-integrin to promote cell adhesion.
- PCDH9 (Protocadherin-9) up-regulates the activity of ITGB1 by binding.
  Evidence (PMID 16697637; Homo sapiens, central nervous system): The clustered protocadherins comprise the largest subfamily of the cadherin superfamily and are predominantly expressed in the nervous system. Pcdh-alpha proteins interact with beta1-integrin to promote cell adhesion.
- PCDHA1 (Protocadherin alpha-1) up-regulates the activity of ITGB1 by binding.
  Evidence (PMID 16697637; Homo sapiens, central nervous system): The clustered protocadherins comprise the largest subfamily of the cadherin superfamily and are predominantly expressed in the nervous system. Pcdh-alpha proteins interact with beta1-integrin to promote cell adhesion.
- PCDHA10 (Protocadherin alpha-10) up-regulates the activity of ITGB1 by binding.
  Evidence (PMID 16697637; Homo sapiens, central nervous system): The clustered protocadherins comprise the largest subfamily of the cadherin superfamily and are predominantly expressed in the nervous system. Pcdh-alpha proteins interact with beta1-integrin to promote cell adhesion.
- PCDHA11 (Protocadherin alpha-11) up-regulates the activity of ITGB1 by binding.
  Evidence (PMID 16697637; Homo sapiens, central nervous system): The clustered protocadherins comprise the largest subfamily of the cadherin superfamily and are predominantly expressed in the nervous system. Pcdh-alpha proteins interact with beta1-integrin to promote cell adhesion.
- PCDHA12 (Protocadherin alpha-12) up-regulates the activity of ITGB1 by binding.
  Evidence (PMID 16697637; Homo sapiens, central nervous system): The clustered protocadherins comprise the largest subfamily of the cadherin superfamily and are predominantly expressed in the nervous system. Pcdh-alpha proteins interact with beta1-integrin to promote cell adhesion.
- PCDHA13 (Protocadherin alpha-13) up-regulates the activity of ITGB1 by binding.
  Evidence (PMID 16697637; Homo sapiens, central nervous system): The clustered protocadherins comprise the largest subfamily of the cadherin superfamily and are predominantly expressed in the nervous system. Pcdh-alpha proteins interact with beta1-integrin to promote cell adhesion.
- PCDHA2 (Protocadherin alpha-2) up-regulates the activity of ITGB1 by binding.
  Evidence (PMID 16697637; Homo sapiens, central nervous system): The clustered protocadherins comprise the largest subfamily of the cadherin superfamily and are predominantly expressed in the nervous system. Pcdh-alpha proteins interact with beta1-integrin to promote cell adhesion.
- PCDHA3 (Protocadherin alpha-3) up-regulates the activity of ITGB1 by binding.
  Evidence (PMID 16697637; Homo sapiens, central nervous system): The clustered protocadherins comprise the largest subfamily of the cadherin superfamily and are predominantly expressed in the nervous system. Pcdh-alpha proteins interact with beta1-integrin to promote cell adhesion.
- PCDHA4 (Protocadherin alpha-4) up-regulates the activity of ITGB1 by binding.
  Evidence (PMID 16697637; Homo sapiens, central nervous system): The clustered protocadherins comprise the largest subfamily of the cadherin superfamily and are predominantly expressed in the nervous system. Pcdh-alpha proteins interact with beta1-integrin to promote cell adhesion.
- PCDHA5 (Protocadherin alpha-5) up-regulates the activity of ITGB1 by binding.
  Evidence (PMID 16697637; Homo sapiens, central nervous system): The clustered protocadherins comprise the largest subfamily of the cadherin superfamily and are predominantly expressed in the nervous system. Pcdh-alpha proteins interact with beta1-integrin to promote cell adhesion.
- PCDHA6 (Protocadherin alpha-6) up-regulates the activity of ITGB1 by binding.
  Evidence (PMID 16697637; Homo sapiens, central nervous system): The clustered protocadherins comprise the largest subfamily of the cadherin superfamily and are predominantly expressed in the nervous system. Pcdh-alpha proteins interact with beta1-integrin to promote cell adhesion.
- PCDHA7 (Protocadherin alpha-7) up-regulates the activity of ITGB1 by binding.
  Evidence (PMID 16697637; Homo sapiens, central nervous system): The clustered protocadherins comprise the largest subfamily of the cadherin superfamily and are predominantly expressed in the nervous system. Pcdh-alpha proteins interact with beta1-integrin to promote cell adhesion.
- PCDHA8 (Protocadherin alpha-8) up-regulates the activity of ITGB1 by binding.
  Evidence (PMID 16697637; Homo sapiens, central nervous system): The clustered protocadherins comprise the largest subfamily of the cadherin superfamily and are predominantly expressed in the nervous system. Pcdh-alpha proteins interact with beta1-integrin to promote cell adhesion.
- PCDHA9 (Protocadherin alpha-9) up-regulates the activity of ITGB1 by binding.
  Evidence (PMID 16697637; Homo sapiens): The clustered protocadherins comprise the largest subfamily of the cadherin superfamily and are predominantly expressed in the nervous system. Pcdh-alpha proteins interact with beta1-integrin to promote cell adhesion.
- PCDHAC1 (Protocadherin alpha-C1) up-regulates the activity of ITGB1 by binding.
  Evidence (PMID 16697637; Homo sapiens, central nervous system): The clustered protocadherins comprise the largest subfamily of the cadherin superfamily and are predominantly expressed in the nervous system. Pcdh-alpha proteins interact with beta1-integrin to promote cell adhesion.
- PCDHAC2 (Protocadherin alpha-C2) up-regulates the activity of ITGB1 by binding.
  Evidence (PMID 16697637; Homo sapiens, central nervous system): The clustered protocadherins comprise the largest subfamily of the cadherin superfamily and are predominantly expressed in the nervous system. Pcdh-alpha proteins interact with beta1-integrin to promote cell adhesion.
- Protocadherin_beta (protein family: PCDHB18P, PCDHB16, PCDHB8, PCDHB10, PCDHB9, PCDHB7, PCDHB6, PCDHB5, PCDHB4, PCDHB3, PCDHB2, PCDHB15, PCDHB14, PCDHB13, PCDHB12, PCDHB11, PCDHB1) up-regulates the activity of ITGB1 by binding.
  Evidence (PMID 16697637; Homo sapiens, central nervous system): The clustered protocadherins comprise the largest subfamily of the cadherin superfamily and are predominantly expressed in the nervous system. Pcdh-alpha proteins interact with beta1-integrin to promote cell adhesion.
- TLN1 (Talin-1) up-regulates the activity of ITGB1 by binding; target in A10/b1 integrin.
  Evidence (PMID 19118207; Mus musculus, blood platelet): Over the past 10 years, the binding of talin to the cytoplasmic tail of integrin-β subunits has been established to have a key role in integrin activation. Binding of the phosphotyrosinebinding (PTB)-domain-like subdomain of the protein 4.1, ezrin, radixin, moesin (FERM) domain of talin to the conserved WxxxNP(I/L)Y motif of the β-integrin tail permits additional weaker interactions between talin and the membrane-proximal region of the tail that trigger integrin activation, probably through the disruption of inhibitory interactions between α- and β-subunit cytoplasmic tails.
- HOXD1 (Homeobox protein Hox-D1) increases the expression of ITGB1 by transcriptional regulation.
  Evidence (PMID 21501586; Homo sapiens, HUVEC cell): Consistently, ITGB1 promoter activity was decreased by HOXD1 knockdown in ECs. Furthermore, we identified the putative HOXD1-binding sites in the promoter region of ITGB1. Together, these findings suggest that HOXD1 plays a significant role in EC functions by regulating the expression of ITGB1.
- NEXMIF (Neurite extension and migration factor) increases the expression of ITGB1 by transcriptional regulation (indirect).
  Evidence (PMID 27822498; Rattus norvegicus, neuron): Xpn regulates N-cadherin and β1-integrin expression at the transcriptional level in PC12 cells
- PRKCQ (Protein kinase C theta type) increases the expression of ITGB1 by transcriptional regulation (indirect).
  Evidence (PMID 26431586; Mus musculus, C2C12 cell): It is known that the teta isoform of the PKC family promotes the fusion of myoblasts and regulates the expression of caveolin-3 and beta1D integrin [15]. Of note, it has also been demonstrated that PKCepsilon expression increases during insulin-induced myogenic differentiation of the C2C12 cells.
- TWIST1 (Twist-related protein 1) increases the expression of ITGB1 by transcriptional regulation (indirect).
  Evidence (PMID 17487558; Homo sapiens, HEY cell): Immunoblot analysis showed that HEY/si-TWIST cells exhibited decreased expression levels of CD29, CD44 and CD54 compared to those of HEY/si-scrambled cells
- TWIST2 (Twist-related protein 2) increases the expression of ITGB1 by transcriptional regulation (indirect).
  Evidence (PMID 17487558; Homo sapiens, HEY cell): Immunoblot analysis showed that HEY/si-TWIST cells exhibited decreased expression levels of CD29, CD44 and CD54 compared to those of HEY/si-scrambled cells
- DOK1 (Docking protein 1) down-regulates the activity of ITGB1 by binding.
  Evidence (PMID 19118207; Homo sapiens): Integrins also bind to many PTBdomain-containing proteins (Calderwood et al., 2003) – including Dok1 and integrincytoplasmic-domain-associated protein 1 (ICAP1) – and these can compete with talin for binding to integrin and so can impair activation
- ITGB1BP1 (Integrin beta-1-binding protein 1) down-regulates the activity of ITGB1 by binding.
  Evidence (PMID 19118207; Homo sapiens): Integrins also bind to many PTBdomain-containing proteins (Calderwood et al., 2003) – including Dok1 and integrincytoplasmic-domain-associated protein 1 (ICAP1) – and these can compete with talin for binding to integrin and so can impair activation
- PTP4A3 (Protein tyrosine phosphatase type IVA 3) down-regulates the activity of ITGB1 by dephosphorylation at Tyr783 (DTGENPIyKSAVTTV).
  Evidence (PMID 23092334; Homo sapiens): In this study, we demonstrate that PRL-3 directly binds to integrin β1 and dephosphorylates integrin β1-Y783, a key residue for integrin β1 function [ ]. These results indicate that PRL-3 dephosphorylates integrin β1 in vitro and in vivo.
- PTPRG (Receptor-type tyrosine-protein phosphatase gamma) down-regulates the activity of ITGB1 by dephosphorylation at Tyr783 (DTGENPIyKSAVTTV).
  Evidence (PMID 25624455; in vitro): PTPRG activation by the P1-WD peptide affected the tyrosine phosphorylation of several signaling molecules. Data analysis identified 31 molecules whose phosphorylation was modified in a statistically significant manner (Table I). inhibition of ABL1, BMX, BTK, DAB1, ITGB1, JAK2, KDR, KIT, LIMK1, MET, PDGFRB, SHC1, and VCL correlates with tyrosine dephosphorylation. In contrast, SRC inhibition correlates with hyperphosphorylation of the inhibitory Tyr530 residue and with dephosphorylation of the activatory Tyr419. Moreover, CDK2 and CTTN inhibition correlates with a hyperphosphorylation of the inhibitory Tyr15 and Tyr470, respectively. In contrast, a subgroup of 13 proteins, including BLNK, DOK2, ERBB2, GRIN2B, INSR, PDGFRA, PRKCD, PXN, STAT1, STAT2, STAT3, STAT5A, and ZAP70, appears to be activated by PTPRG activity.